Caption: Hepatic oxalate synthesis pathway. ALN-GO1 targets hepatic GO. Copyright clearance center license number 3863190482947.
Paper: An Investigational RNAi Therapeutic Targeting Glycolate Oxidase Reduces Oxalate Production in Models of Primary Hyperoxaluria. Abigail Liebow, et al. J Am Soc Nephrol. 2017 Feb;28(2):494-503. PMC5280024, F1
Pathway figure: Hepatic oxalate synthesis pathway
